DeoR regulon
Lactobacillus brevis ATCC 367, RegPrecise 3

Biological process: Deoxynucleoside utilization
Effector: Deoxyribose-5-phosphate
Regulator family: SorC
Regulator locus tag: LVIS_1592
Regulog: DeoR - Lactobacillaceae
Regulator type: Transcription factor
Regulation mode: repressor
Size: 5 genes in 1 operons
Method: comparative genomics reconstruction; positions are relative to the first gene's start codon

Regulated operons:
Operon deoC-deoB-deoD-deoR-pdp
  Site: ATGAAAGGGGTTTCAT at -19 (score 5.7)
  deoC (LVIS_1595): Deoxyribose-phosphate aldolase (EC 4.1.2.4)
  deoB (LVIS_1594): Phosphopentomutase (EC 5.4.2.7)
  deoD (LVIS_1593): Purine nucleoside phosphorylase (EC 2.4.2.1)
  deoR (LVIS_1592): Deoxynucleoside utilization transcriptional regulator DeoR, SorC family
  pdp (LVIS_1591): Thymidine phosphorylase
